Relations of Homo sapiens leukotriene D4 in Recon X, through Pathway Commons
These relations were computed from reaction records, so a cited paper may support only one of the underlying steps.

leukotriene D4 is produced from glycine [PMID 3001504, 11160764]; leukotriene C4(2-) [PMID 1968061, 6120203, 18357468, 18357469]; leukotriene E4(1-) [PMID 3001504, 11160764].
leukotriene D4 is used to produce glycine [PMID 3001504, 11160764]; leukotriene C4(2-) [PMID 1968061, 6120203, 18357468, 18357469]; leukotriene E4(1-) [PMID 3001504, 11160764].
leukotriene D4 reacts with L-glutamate(1-) [PMID 1968061, 6120203, 18357468, 18357469].